iRM23NL: Genome-scale metabolic model of Rothia mucilaginosa DSM20746 (BioModels MODEL2310240001): Glycerolipid metabolism
Organism: Rothia mucilaginosa ATCC 25296
5 reactions and 5 genes.

1. Dihydroxyacetone kinase (DHAK), EC 2.7.1.29
   ATP + Dihydroxyacetone => ADP + Dihydroxyacetone phosphate + H+  (cytosol)
   Genes: ROTMU0001_RS01360

2. Dihydroxyacetone phosphotransferase (DHAPT), EC 2.7.1.121
   Dihydroxyacetone + Phosphoenolpyruvate => Dihydroxyacetone phosphate + Pyruvate  (cytosol)
   Genes: ROTMU0001_RS03570

3. UTP-glucose-1-phosphate uridylyltransferase (irreversible) (GALUi), EC 2.7.7.64, 2.7.7.9
   D-Glucose 1-phosphate + H+ + UTP => Diphosphate + UDPglucose  (cytosol)
   Genes: galU

4. Glycerol-3-phosphatase (G3PT), EC 3.1.3.2, 3.1.3.21
   Glycerol 3-phosphate + H2O => Glycerol + Phosphate  (cytosol)
   Genes: ROTMU0001_RS07150

5. Glycerol kinase (GLYK), EC 2.7.1.30
   ATP + Glycerol => ADP + Glycerol 3-phosphate + H+  (cytosol)
   Genes: glpK